# The Interlocked Catenane/Rotaxane/Polyrotaxane (ICRP) Family (TC 2.B.60)

Transporter Classification Database family. Class 2: Electrochemical Potential-driven Transporters; subclass 2.B: Nonribosomally synthesized porters.

The Interlocked Catenane/Rotaxane/Polyrotaxane (ICRP) Family Due to their low cytotoxicity, controllable size, and unique architecture, cyclodextrin (CD)-based polyrotaxanes and polypseudorotaxanes have been considered for functions such as drug delivery, gene delivery, and tissue engineering (Li et al. 2011). CD-based biodegradable polypseudorotaxane hydrogels have been used as injectable drug delivery systems for sustained and controlled drug release. Polyrotaxanes with drug or ligand-conjugated CDs threaded on a polymer chain with biodegradable end groups may be useful for controlled, multivalent targeting delivery. Cationic polyrotaxanes consisting of multiple oligoethylenimine-grafted CDs threaded on a block copolymer chain are attractive non-viral gene carries due to the strong DNA-binding ability, low cytotoxicity, and high gene transfection efficiency. Cytocleavable end caps have been introduced in the polyrotaxane systems in order to ensure efficient endosomal escape for intracellular trafficking of DNA (Li et al. 2011).

DNA-based machines include transporters and interlocked cyclic DNA structures acting as reconfigurable catenanes, rotaxanes, and rotors (Wang et al. 2014). Interlocked circular DNA nanostructures, e.g., catenanes or rotaxanes, have been used for these and other functions (Lu et al. 2016). Naphthalene diimides (NDIs) have applications as biological sensors, molecular switching devices such as catenanes and rotaxanes and ligand-gated ion-channels (Kobaisi et al. 2016). Photoinduced electron transfer can occur in multiporphyrinic interlocked structures (Flamigni et al. 2004), and charge transfer through switchable interlinked molecules such as catenanes and rotaxanes can also occur (Jan van der Molen and Liljeroth 2010; Yang et al. 2012). Transition metal-complexed catenanes and rotaxanes are dynamic systems that can function as molecular machines (Durot et al. 2014), and interlocked cyclic DNA structures can act as reconfigurable catenanes and rotaxanes (Wang et al. 2014). Interlocked systems, rotaxanes and catenanes, have been incorporated into nanomedicine chemical platforms (Ornelas-Megiatto et al. 2015), and used as drug transporters (Wang et al. 2014; Casas-Hinestroza et al. 2019). Rotaxanes, pseudorotaxanes, and catenanes are supramolecular complexes with potential use in nanomachinery, molecular computing, and single-molecule studies and have been used to translocate proteins across ClyA nanopores (Biesemans et al. 2015). The rotaxanes described here may be structurally related to those in TC family 2.B.32.

Canton et al. 2021 described the modular design of a pseudorotaxane-based supramolecular pump and its photochemically driven autonomous nonequilibrium operation in a dissipative regime. These properties derive from careful engineering of the energy maxima and minima along the threading coordinate and their light-triggered modulation. Unlike its precursor, this second-generation system is amenable to functionalization for integration into more complex devices (Canton et al. 2021).

Rotaxanes are agents that can transport material into cells. A cleft-containing rotaxane exists in two dominant conformations ('closed' and 'open'). Conformational flexibility is important for the ability of the rotaxanes to bind guests and transport material into cells (Bao et al. 2006). A locked rotaxane exhibited a reduced capacity to transport a fluoresceinated peptide into cells, whereas the unmodified rotaxane efficiently delivers the peptide. Cellular uptake of the peptide was largely temperature and ATP independent, suggesting that the rotaxane-peptide complex passes through the cellular membrane without requiring active cell-mediated processes. The results show that the sliding motion of the wheel is necessary for the delivery of materials into cells and can enhance the association of guests (Bao et al. 2006).

Macrocyclic compounds can be transported across phospholipid bilayers by umbrella-rotaxanes (Chhun et al. 2013). They exhibit amphomorphic properties and have the ability to penetrate and cross phospholipid bilayers. An azobenzene-based molecular shuttle, PR2, can perform light-gated ion transport across lipid membranes (Wang et al. 2021). The amphiphilicity and membrane-spanning molecular length enable PR2 to insert into the bilayer membrane and efficiently transport K+ (EC50 =4.1 μm) through the thermally driven stochastic shuttle motion of the crown ether ring along the axle. The significant difference in shuttling rate between trans-PR2 and cis-PR2 induced by molecular isomerization enables a light-gated ion transport, i.e., ON/OFF in situ regulation of transport activity and single-channel current. Thus, a photoswitchable molecular machine to realize gated ion transport, demonstrates the value of molecular machines functioning in biomembranes (Wang et al. 2021). A nanopore-type machine promotes the vectorial transport of DNA across membranes (Franceschini et al. 2013). Moreover, calixarene-based artificial ionophores mediate chloride transport across natural liposomal bilayer membranes (Pilato et al. 2021).